PLA2G2A (phospholipase A2, group IIA (platelets, synovial fluid))
Signalling relations curated in SPIKE. Organism: Homo sapiens.

- Interacts with: CRMP1 (IP) [PMID 16169070]; ALOX12 [PMID 15474031]; DCN (IP) [PMID 16189514]